Regulon: MntR regulon
Species: Clostridium beijerincki NCIMB 8052
Database: RegPrecise 3
Biological process: Manganese homeostasis
Effector: Manganese ion, (Mn2+)
Regulator family: DtxR
Regulator locus tag: Cbei_4069
Regulog: MntR - Clostridia-1
Regulator type: Transcription factor
Regulation mode: repressor
Size: 2 genes in 2 operons
Method: comparative genomics reconstruction; positions are relative to the first gene's start codon

Regulated operons:
- mntH. Site: TAATTTAGACTAGGCTAAGAAA at -109 (score 6). Genes: mntH (Cbei_4070): Manganese transport protein, NRAMP family.
- mntR. Site: TTTCTTAGCCTAGTCTAAATTA at -133 (score 6). Genes: mntR (Cbei_4069): Mn-dependent transcriptional regulator, DtxR family.
